Glycan: (Gal)2 (GlcNAc)4 (Man)3 (Neu5Ac)1 (Neu5Gc)1
KEGG glycan G03914

[Properties]
  Mass: 2240
  Composition: (Gal)2 (GlcNAc)4 (Man)3 (Neu5Ac)1 (Neu5Gc)1

[Cross-references]
  CCSD
  GlyTouCan: G96552CZ
  JCGGDB: JCGG-STR010553
